# SIN3A histone deacetylase complex
Organism: Mus musculus
Complex Portal accession: CPX-3443
Also called: Sin3/HDAC corepressor complex; mSIN3A complex; Sin3/HDAC co-repressor complex

A histone deacetylation complex (HDAC) that promotes viability in normal and neoplastic cells by negatively regulating gene expression especially of genes regulating G1/S and G2/M cell cycle transitions as well as cell differentiation. Probably does not directly bind to DNA but is recruited to gene promoters by specific transcription factor such as Rest (Q8VIG1), Rb (P13405), Hbp1 (Q8R316), the Myc‐inhibitors Mxi1 (P50540) and Mad1l1/MAD1 (Q9WTX8), Klf13 (Q9JJZ6), Foxk1 (P42128) and Foxk2 (Q3UCQ1) as well as with the nuclear hormone repressors, Ncor1 (Q60974) and Ncor2/SMRT (Q9WU42) and/or SWI/SNF chromatin remodelling complexes. Binds H3K4me2 and H3K4me3 histones via subunits Ing1 and Ing2 and hypoacetylated histones via subunits Rbbp4 and Rbbp7. Unlike the SIN3B complex (CPX-3444) it is found in differentiated cells as well as in embryonic stem cells. May include several accessory proteins such as Bahcc1 (Q3UHR0), Bbx (Q8VBW5), Irs4 (Q9Z0Y7), Phf23 (Q8BSN5), Sap18 (O55128) and Tnrc18 (Q80WC3).

Properties: MW: approx 1.2 MDa

Gene Ontology: histone binding (GO:0042393); Sin3-type complex (GO:0070822); nucleus (GO:0005634); negative regulation of stem cell population maintenance (GO:1902455); negative regulation of cell migration (GO:0030336); negative regulation of transcription by RNA polymerase II (GO:0000122); histone deacetylase activity (GO:0004407)

Components:
- Arid4b (AT-rich interactive domain-containing protein 4B, UniProt A2CG63)
- Arid4a (AT-rich interactive domain-containing protein 4A, UniProt F8VPQ2)
- Hdac1 (Histone deacetylase 1, UniProt O09106)
- Sap30 (Histone deacetylase complex subunit SAP30, UniProt O88574)
- Hdac2 (Histone deacetylase 2, UniProt P70288)
- Brms1l (Breast cancer metastasis-suppressor 1-like protein, UniProt Q3U1T3)
- Sap30l (Histone deacetylase complex subunit SAP30L, UniProt Q5SQF8)
- Sin3a (Paired amphipathic helix protein Sin3a, UniProt Q60520)
- Rbbp4 (Histone-binding protein RBBP4, UniProt Q60972)
- Rbbp7 (Histone-binding protein RBBP7, UniProt Q60973)
- Sap130 (Histone deacetylase complex subunit SAP130, UniProt Q8BIH0)
- Suds3 (Sin3 histone deacetylase corepressor complex component SDS3, UniProt Q8BR65)
- Brms1 (Breast cancer metastasis-suppressor 1 homolog, UniProt Q99N20)
- Ing2 (Inhibitor of growth protein 2, UniProt Q9ESK4)
- Ing1 (Inhibitor of growth protein 1, UniProt Q9QXV3)

EC: 3.5.1.98
Rhea reactions: RHEA:58196
Evidence: biological system reconstruction evidence based on inference from background scientific knowledge used in manual assertion (ECO:0005547)
References: PMID 11238380, PMID 14559996, PMID 24189169, PMID 20142042, PMID 33800128